cholesterol + 3'-phosphoadenylyl sulfate = cholesterol sulfate + adenosine 3',5'-bisphosphate + H(+)
Rhea reaction RHEA:52368

Participants:
- cholesterol: CHEBI:16113; formula C27H46O, charge 0; SMILES CC(C)CCC[C@@H](C)[C@H]1CC[C@H]2[C@@H]3CC=C4C[C@@H](O)CC[C@]4(C)[C@H]3CC[C@]12C
- 3'-phosphoadenylyl sulfate [3'-phosphonato-5'-adenylyl sulfate(4−)]: CHEBI:58339; formula C10H11N5O13P2S, charge -4; SMILES Nc1ncnc2c1ncn2[C@@H]1O[C@H](COP(=O)([O-])OS(=O)(=O)[O-])[C@@H](OP(=O)([O-])[O-])[C@H]1O
- cholesterol sulfate [cholesterol sulfate(1−)]: CHEBI:136579; formula C27H45O4S, charge -1; SMILES CC(C)CCC[C@@H](C)[C@H]1CC[C@H]2[C@@H]3CC=C4C[C@@H](OS(=O)(=O)[O-])CC[C@]4(C)[C@H]3CC[C@]12C
- adenosine 3',5'-bisphosphate [adenosine 3',5'-bismonophosphate(4−)]: CHEBI:58343; formula C10H11N5O10P2, charge -4; SMILES Nc1ncnc2c1ncn2[C@@H]1O[C@H](COP(=O)([O-])[O-])[C@@H](OP(=O)([O-])[O-])[C@H]1O
- H(+) [hydron]: CHEBI:15378; formula H, charge 1; SMILES [H+]
Reaction SMILES (left to right): [H][C@@]12C/C=C3/C[C@@H](O)CC[C@]3(C)[C@@]1([H])CC[C@@]1(C)[C@@]2([H])CC[C@]1([H])[C@H](C)CCCC(C)C.NC1=NC=NC2=C1N=CN2[C@@H]1O[C@H](COP(=O)([O-])OS(=O)(=O)[O-])[C@@H](OP(=O)([O-])[O-])[C@H]1O>>[H][C@@]12C/C=C3/C[C@@H](OS(=O)(=O)[O-])CC[C@]3(C)[C@@]1([H])CC[C@@]1(C)[C@@]2([H])CC[C@]1([H])[C@H](C)CCCC(C)C.NC1=NC=NC2=C1N=CN2[C@@H]1O[C@H](COP(=O)([O-])[O-])[C@@H](OP(=O)([O-])[O-])[C@H]1O.[H+]
Status: approved, chemically balanced.
Gene Ontology function: GO:0051922 cholesterol sulfotransferase activity
Cross-references: Reactome R-HSA-176609.3; MetaCyc RXN66-602; KEGG R08977
Specific form of: an alcohol + 3'-phosphoadenylyl sulfate = an alkyl sulfate + adenosine 3',5'-bisphosphate + H(+) (RHEA:22552)

Enzymes curated in Swiss-Prot (8 proteins, 4 organisms):
- Homo sapiens (Human): SULT2B1, Sulfotransferase 2B1 (O00204; physiological direction left-to-right; experimental; PMID:12145317, PMID:12923182); SULT1C2, Sulfotransferase 1C2 (O00338; physiological direction left-to-right; by similarity)
- Mus musculus (Mouse): Sult2b1, Sulfotransferase 2B1 (O35400; experimental; PMID:12639899); Sult1c2, Sulfotransferase 1C2 (Q9D939; physiological direction left-to-right; by similarity)
- Rattus norvegicus (Rat): Sult2b1, Sulfotransferase 2B1 (Q29YR5; experimental; PMID:16368200); Sult1c2, Sulfotransferase 1C2 (Q9WUW8; physiological direction left-to-right; experimental; PMID:39194960); Sult1c2a, Sulfotransferase 1C2A (Q9WUW9; physiological direction left-to-right; by similarity)
- Oryctolagus cuniculus (Rabbit): SULT1C2, Sulfotransferase 1C2 (O46503; physiological direction left-to-right; by similarity)

Literature: PMID:39194960, PMID:12145317, PMID:11416019
